Reaction: Enzyme-Glutathione-Phosphate-Glutathionylspermidine complex = Enzyme-Trypanothione complex
Not balanced or not checked.

The same reaction in each source database:
- SABIO-RK: Enzyme-Glutathione-Phosphate-Glutathionylspermidine complex = Enzyme-Trypanothione complex

Names: trypanothione synthase
EC numbers: 6.3.1.9 (trypanothione synthase)
Source identifiers: SABIO-RK 14048
MetaNetX MNXR132576
